NOX4 (Homo sapiens): relations recorded in HumanCyc
Pathway Commons derived these pairs by rule from the database's reactions. Any PMIDs belong to those reactions, and may not test the pair.

NOX4 catalyses a step that follows the step catalysed by DNM1; DNM1L; DNM2; DNM3; LHPP; LSG1; MTG1; NADK [PMID 11594753]; NAXD [PMID 21994945]; NNT [PMID 10673423]; NTPCR [PMID 17291528]; PPA1; PPA2; PRUNE1.
NOX4 catalyses a step that precedes the step catalysed by CAT [PMID 10666617, 12872997]; EPX; GPX1 [PMID 807573, 3457020, 5549561, 8204670, 8428933, 16401067 and 9 more]; GPX2 [PMID 807573, 3457020, 8428933, 16401067, 18192505, 18358825 and 7 more]; GPX3 [PMID 3619451, 3668526]; GPX5; GPX6; GPX7 [PMID 22157330]; GPX8; LPO; PRDX1 [PMID 10514471, 12161445, 12714747, 15105503, 17519234, 18192505 and 6 more]; PRDX2 [PMID 10514471, 17519234, 18192505, 21072051, 21385867, 22438257 and 3 more]; PXDN; PXDNL; TPO.
NOX4 controls consumption of NAD(P)H; dioxygen [PMID 1763037, 10029572, 11879202, 15927447, 17275676, 18192505 and 5 more]; hydron [PMID 18192505, 21072051, 22438257, 26308771, 27666490, 29880609].
NOX4 controls production of hydrogen peroxide [PMID 18192505, 21072051, 22438257, 26308771, 27666490, 29880609].